Curated chemical-gene interactions, Comparative Toxicogenomics Database
Organism: organism not stated

Interactions in context:
- Bile Acids and Salts analog inhibits the reaction [SLCO1B1 protein results in increased uptake of the compound] (PMID 19409403)
- SLCO1B1 protein results in increased uptake of the compound (PMID 19409403)

Compound: Phalloidine (MeSH D010590)
